MNXR105196: Acyl-CoA dehydrogenase (pentanoyl-CoA)

Reaction: FADH2 + Pent-2-enoyl-CoA = FAD + Pentanoyl-CoA
Not balanced or not checked.
Compounds:
- FADH2 (MNXM1105762; chebi:58307), C27H33N9O15P2, charge -2, SMILES CC1=CC2=C(C=C1C)N(C[C@H](O)[C@H](O)[C@H](O)COP(=O)([O-])OP(=O)([O-])OC[C@H]1O[C@@H](N3C=NC4=C3N=CN=C4N)[C@H](O)[C@@H]1O)C1=C(N2)C(=O)NC(=O)N1
- Pent-2-enoyl-CoA (MNXM732308; biggM:pt2coa)
- FAD (MNXM1364149; chebi:57692), C27H33N9O15P2, charge 0, SMILES CC1=CC2=C(C=C1C)N(C[C@H](O)[C@H](O)[C@H](O)COP(=O)(O)OP(=O)(O)OC[C@H]1O[C@@H](N3C=NC4=C3N=CN=C4N)[C@H](O)[C@@H]1O)C1=NC(=O)NC(=O)C1=N2
- Pentanoyl-CoA (MNXM733470; biggM:ptcoa)

The same reaction in each source database:
- BiGG VCOAD (Acyl-CoA dehydrogenase (pentanoyl-CoA)): Flavin adenine dinucleotide reduced + Pent-2-enoyl-CoA = Flavin adenine dinucleotide oxidized + Pentanoyl-CoA
